Thyroid carcinomas
Organism: Homo sapiens
Source: UniProt tissue, tissue

Members (4):
1. FCGBP, INSR, LIN28B, SLC5A8